3-oxo-cis-D7-tetradecenoyl-ACPs (cpd22075) in ModelSEED biochemistry

formula C25H43N2O9PRS, charge -2; SMILES *[NH2+][C@@H](COP(=O)([O-])OCC(C)(C)[C@@H](O)C(=O)NCCC(=O)NCCSC(=O)CC(=O)CCC/C=C\CCCCCC)C(*)=O

Synonyms: a (7Z)-3-oxotetradec-7-enoyl-[acp]; a 3-oxo-cis-delta7-tetradecenoyl-[acp]

MetaCyc 3-oxo-cis-D7-tetradecenoyl-ACPs; BiGG 3ocmrs7eACP

Formed in:
- 2 H+ + Malonyl-acyl-carrierprotein- + Cis-Delta5-dodecenoyl-ACPs <=> CO2 + ACP + 3-oxo-cis-D7-tetradecenoyl-ACPs (rxn21008, EC 2.3.1.41)
Consumed in:
- NADPH + 3-oxo-cis-D7-tetradecenoyl-ACPs <=> NADP + H+ + 3-hydroxy-cis-D7-tetraecenoyl-ACPs (rxn21009, EC 1.1.1.100)